S15 regulon
Actinobacillus pleuropneumoniae serovar 7 str. AP76, RegPrecise 3

Biological process: Ribosome biogenesis
Regulator family: RF00114
Regulog: S15 - Pasteurellales
Regulator type: RNA regulatory element
Size: 1 genes in 1 operons
Method: comparative genomics reconstruction; positions are relative to the first gene's start codon

Regulated operons:
- rpsO. Element: GTCCTAGCTGAGTTA... at -66 (score 93.1). Genes: rpsO (APP7_1062): SSU ribosomal protein S15p (S13e).
